NACHT, LRR and PYD domains-containing protein 13
KEGG ortholog K22665
Symbol: NLRP13, NALP13

Genes in model organisms:
Homo sapiens (human): NLRP13
